# PerR regulon

Organism: Desulfovibrio desulfuricans subsp. desulfuricans str. ATCC 27774
Source: RegPrecise 3
Regulator type: Transcription factor
Regulation mode: repressor
Size: 6 genes in 4 operons
Method: comparative genomics reconstruction; positions are relative to the first gene's start codon

Regulated operons:
- Ddes_1704. Site: GTCAAGAATGATTATTGTT at -44 (score 5.2). Genes: Ddes_1704: conserved hypothetical protein.
- rbO-Ddes_2011-roO. Site: ATTGATAATAATTATTGAT at -179 (score 5). Genes: rbO (Ddes_2010): Desulfoferrodoxin; Ddes_2011: Rubredoxin-type Fe(Cys)4 protein; roO (Ddes_2012): rubredoxin-oxygen oxidoreductase.
- perR. Site: AACAGTAATTTTTACTATC at -33 (score 4.8). Genes: perR (Ddes_1388): Peroxide stress regulator PerR, FUR family.
- rbr2. Site: AATAGGAATTGTTATTGAT at -56 (score 6). Genes: rbr2 (Ddes_0897): Rubrerythrin.

Biological process: Peroxide stress response
Regulator family: FUR
Regulator locus tag: Ddes_1388
Regulog: PerR - Desulfovibrionales
